Organism: Shewanella sp. (strain MR-4)

Sub-pathway: L-seryl-tRNA(Sec) from L-serine and tRNA(Sec)
Step 1 of 1: Serine--tRNA ligase, gene serS (Shewmr4_1967), UniProt Q0HIS7, EC 6.1.1.11
  tRNA(Ser) + L-serine + ATP = L-seryl-tRNA(Ser) + AMP + diphosphate + H(+) [RHEA:12292]
  tRNA(Sec) + L-serine + ATP = L-seryl-tRNA(Sec) + AMP + diphosphate + H(+) [RHEA:42580]
  Location: Cytoplasm
  Evidence for the pathway: by sequence model

Pathway: selenocysteinyl-tRNA(Sec) biosynthesis (aminoacyl-trna biosynthesis) in Shewanella sp. (strain MR-4).
